Pathway figure: Mechanisms involved in the tendon stem/progenitor cells during the process of diabetic tendinopathy
Paper: Understanding cellular and molecular mechanisms of pathogenesis of diabetic tendinopathy. Pan-Pan Lu, et al. World J Stem Cells. 2020 Nov 26;12(11):1255-1275. PMC7705468, F2
Possible Homo sapiens genes, matched automatically to the figure's text: IGF1, MTOR, SCX, TNMD, SOX9, RUNX2, BMP2, FPR1, ALOX15
Possible Mus musculus genes, matched automatically to the figure's text: Mtor, Scx, Tnmd, alp, Sox9, Runx2, Bmp2, Fpr1, Alox15

Caption: Mechanisms involved in the tendon stem/progenitor cells during the process of diabetic tendinopathy. High glucose inhibits the expression of the tenogenic genes collagen I (Col I), scleraxis (Scx), and tenomodulin (Tnmd) in tendon stem/progenitor cells (TSPCs), indicating the suppressed tenogenic differentiation. Moreover, diabetic TSPCs exhibit increased osteogenic and chondrogenic differentiation abilities and decreased tenogenic differentiation ability with increased expression of osteochondrogenic markers alkaline phosphatase (ALP), bone morphogenetic protein 2, osteocalcin, osteopontin, Col II, and SOX9 and reduced expression of tenogenic genes Col I, Scx, and Tnmd. Insulin interacts with insulin-like growth factor-1 receptor to promote osteogenic differentiation of TSPCs by activating the expression of ALP, OSN, and runt-related transcription factor 2. These findings reveal that the erroneous differentiation of TSPCs plays important roles in the development and progression of diabetic tendinopathy. High glucose upregulates the expression of COX2 and downregulates the expression of FPR1, ChemR23, and ALOX15 in TSPCs, suggesting that high glucose stimulates an inflammatory response and weakens the pro-resolving responses, which results in persistent chronic inflammation in diabetic tendons. Advanced glycation end-products (AGEs) increase the expression of cleaved caspase-3 and cleaved caspase-9, suggesting an increase in TSPC apoptosis induced by AGEs. AGEs elevate the ratio of LC3B/LC3A and decrease P62 expression, indicating AGEs-induced autophagy. Autophagy plays protective roles against the AGE-induced apoptosis. AGEs also induced the TSPC senescence, with elevated expression of P53 and P21. Pioglitazone could decrease AGE-induced apoptosis by stimulating autophagy via activating the AMPK/mTOR pathway. AGEs: Advanced glycation end-products; RAGE: Receptor for AGEs; HIF1α: Hypoxia-inducible factor-1α; C-Cas3: Cleaved caspase-3; C-Cas9: Cleaved caspase-9; Col I: Collagen I; Scx: Scleraxis; Tnmd: Tenomodulin; ALP: Alkaline phosphatase; OSN: Osteonectin; Runx2: Runt-related transcription factor 2; BMP2: Bone morphogenetic protein 2; OPN: Osteopontin; OCN: Osteocalcin.
